Reaction: 2-methyl-3-n-amyl-dihydropyrrole:amine oxidoreductase
KEGG reaction R11661

Equation:
2-Methyl-3-n-amyl-dihydropyrrole + FAD <=> 2-Methyl-3-n-amyl-pyrrole + FADH2

Compounds:
* FAD (C00016, C27H33N9O15P2)
* FADH2 (C01352, C27H35N9O15P2)
* 2-Methyl-3-n-amyl-dihydropyrrole (C21571, C10H19N)
* 2-Methyl-3-n-amyl-pyrrole (C21572, C10H17N)

Pathways:
* Prodigiosin biosynthesis (map00333)
* Metabolic pathways (map01100)
* Biosynthesis of secondary metabolites (map01110)

Modules:
* Prodigiosin biosynthesis, L-proline => prodigiosin (M00837)

Orthologs:
* 2-methyl-3-n-amyl-dihydropyrrolel dehydrogenase (pigB, K21779)

References:
* Williamson NR et al. Biosynthesis of the red antibiotic, prodigiosin, in Serratia: identification of a novel 2-methyl-3-n-amyl-pyrrole (MAP) assembly pathway, definition of the terminal condensing enzyme, and implications for undecylprodigiosin biosynthesis in Streptomyces. Mol Microbiol 56:971-89 (2005) PMID:15853884
